4-chloro-N-(2-((5-trifluoromethyl-2-pyridyl)sulfonyl)ethyl)benzamide
Danio rerio, Comparative Toxicogenomics Database, MeSH C547957

4-chloro-N-(2-((5-trifluoromethyl-2-pyridyl)sulfonyl)ethyl)benzamide results in increased expression of mRNA:
- fabp1b.1 (PMID 34302850)

Effects on cell and tissue processes:
- 4-chloro-N-(2-((5-trifluoromethyl-2-pyridyl)sulfonyl)ethyl)benzamide affects embryo development, in Body Regions (PMID 34302850)
- 4-chloro-N-(2-((5-trifluoromethyl-2-pyridyl)sulfonyl)ethyl)benzamide affects embryo development, in Yolk Sac (PMID 34302850)
- [4-chloro-N-(2-((5-trifluoromethyl-2-pyridyl)sulfonyl)ethyl)benzamide affects embryo development] which affects pancreas development, in Body Regions, Pancreas, Exocrine (PMID 34302850)
- 4-chloro-N-(2-((5-trifluoromethyl-2-pyridyl)sulfonyl)ethyl)benzamide inhibits the reaction [perfluorooctane sulfonic acid affects larval locomotory behavior], in Embryo, Nonmammalian (PMID 39046251)
- 4-chloro-N-(2-((5-trifluoromethyl-2-pyridyl)sulfonyl)ethyl)benzamide affects lipid metabolic process, in Embryo, Nonmammalian (PMID 34302850)
- [4-chloro-N-(2-((5-trifluoromethyl-2-pyridyl)sulfonyl)ethyl)benzamide affects lipid metabolic process] which results in decreased abundance of Lipids, in Embryo, Nonmammalian (PMID 34302850)
- 4-chloro-N-(2-((5-trifluoromethyl-2-pyridyl)sulfonyl)ethyl)benzamide affects pancreas development, in Embryo, Nonmammalian, Pancreas, Exocrine (PMID 34302850)
- 4-chloro-N-(2-((5-trifluoromethyl-2-pyridyl)sulfonyl)ethyl)benzamide inhibits the reaction [GW 501516 results in increased positive regulation of sequestering of triglyceride], in Adipose Tissue, White (PMID 26812627)
- 4-chloro-N-(2-((5-trifluoromethyl-2-pyridyl)sulfonyl)ethyl)benzamide results in decreased positive regulation of sequestering of triglyceride, in Adipose Tissue, White (PMID 26812627)
